fatty acid salvage (MetaCyc pathway; reactions matched in BKMS-react)

- beta-ketoacyl-[acyl-carrier-protein] synthase III (EC 2.3.1.180) [Escherichia coli K-12 fabH; Arabidopsis thaliana At1g62640; Bacillus subtilis subsp. subtilis str. 168 fabHA, fabHB]; beta-ketodecanoyl-[acyl-carrier-protein] synthase (EC 2.3.1.207); mycobacterial beta-ketoacyl-[acyl carrier protein] synthase III (EC 2.3.1.301): octanoyl-CoA + a malonyl-[acyl-carrier protein] = a 3-oxodecanoyl-[acyl-carrier protein] + CoA + CO2
   note: natural substrates
   ids: MetaCyc RXN-13613; BRENDA BR50285
- long-chain-3-hydroxyacyl-CoA dehydrogenase (EC 1.1.1.211) [Homo sapiens HADHA; Mus musculus Hadha]; 3-hydroxyacyl-CoA dehydrogenase (EC 1.1.1.35) [Homo sapiens EHHADH, HSD17B10, HADH; Mus musculus Ehhadh, Hsd17b10, Hadh; Escherichia coli K-12 fadB, fadJ; Arabidopsis thaliana AIM1, MFP2; Bacillus subtilis subsp. subtilis str. 168 fadN]: (S)-3-hydroxydecanoyl-CoA + NAD+ = 3-ketodecanoyl-CoA + NADH
   note: natural substrates
   ids: KEGG R04743; MetaCyc RXN-12490; SABIO-RK 4399; BRENDA BS188068
- acetyl-CoA C-myristoyltransferase (EC 2.3.1.155) [Homo sapiens SCP2, ACAA1; Mus musculus Scp2, Acaa1a, Acaa1b]; acetyl-CoA C-acyltransferase (EC 2.3.1.16) [Homo sapiens HADHB, SCP2, ACAA1, ACAA2; Mus musculus Hadhb, Scp2, Acaa1a, Acaa1b, Acaa2; Saccharomyces cerevisiae S288C POT1; Escherichia coli K-12 fadA, fadI; Arabidopsis thaliana KAT1, PED1, KAT5; Bacillus subtilis subsp. subtilis str. 168 fadA]: 3-oxodecanoyl-CoA + CoA = acetyl-CoA + octanoyl-CoA
   note: natural substrates
   ids: KEGG R03778; MetaCyc RXN-13617; SABIO-RK 3537; BRENDA BS189546
- biotin-CoA ligase (EC 6.2.1.11); 4-coumarate-CoA ligase (EC 6.2.1.12) [Arabidopsis thaliana 4CL1, 4CL2, 4CL3, 4CL4, 4CLL1, 4CLL2, 4CLL3, 4CLL6, 4CLL8]; medium-chain acyl-CoA ligase (EC 6.2.1.2) [Homo sapiens ACSM2A, ACSM2B, ACSF2, ACSL3, ACSL6, ACSM1, ACSM3, ACSM4, ACSM5, ACSM6; Mus musculus Acsf2, Acsl3, Acsl6, Acsm1, Acsm2, Acsm3, Acsm4, Acsm5; Arabidopsis thaliana AAE11, AAE7]; long-chain-fatty-acid-CoA ligase (EC 6.2.1.3) [Homo sapiens ACSBG1, ACSBG2, ACSL1, ACSL3, ACSL4, ACSL5, ACSL6, SLC27A1, SLC27A2, SLC27A3, SLC27A4, SLC27A5; Mus musculus Acsbg1, Acsbg2, Acsl1, Acsl3, Acsl4, Acsl5, Acsl6, Slc27a1, Slc27a2, Slc27a3, Slc27a4, Slc27a5; Saccharomyces cerevisiae S288C FAA1, FAA2, FAA3, FAA4; Escherichia coli K-12 fadD; Arabidopsis thaliana LACS1, LACS2, LACS3, LACS4, LACS5, LACS6, LACS7, LACS8, LACS9; Bacillus subtilis subsp. subtilis str. 168 lcfA, lcfB]; OPC-8:CoA ligase (EC 6.2.1.B3); firefly luciferase (EC 1.13.12.7): ATP + n-decanoate + CoA = AMP + diphosphate + n-decanoyl-CoA
   note: natural substrates
   ids: MetaCyc RXN-13614; SABIO-RK 10950; BRENDA BS21
- enoyl-CoA hydratase (EC 4.2.1.17) [Homo sapiens HADHA, ECHS1, EHHADH; Mus musculus Hadha, Echs1, Ehhadh; Escherichia coli K-12 fadB, fadJ, paaF; Arabidopsis thaliana AIM1, ECHIA, At4g16800, MFP2; Bacillus subtilis subsp. subtilis str. 168 fadB]; medium-chain-enoyl-CoA hydratase (EC 4.2.1.74): trans-2-decenoyl-CoA + H2O = (3S)-3-hydroxydecanoyl-CoA
   note: Acts in the reverse direction. With cis-compounds, yields (3R)-3-hydroxyacyl-CoA. cf. EC 4.2.1.74 long-chain-enoyl-CoA hydratase.; natural substrates
   ids: KEGG R04744; MetaCyc RXN-13616; SABIO-RK 4400; BRENDA BS2103
- medium-chain acyl-CoA dehydrogenase (EC 1.3.8.7) [Homo sapiens ACAD9, ACADL, ACADM; Mus musculus Acad9, Acadl, Acadm; Escherichia coli K-12 fadE]: decanoyl-CoA + oxidized electron-transfer flavoprotein + H+ = (2E)-dec-2-enoyl-CoA + reduced electron-transfer flavoprotein
   note: natural substrates, generic, protein
   ids: MetaCyc RXN-13615
Gene names in square brackets are Swiss-Prot proteins with that EC number.